T-box(Leu) regulon
Oceanobacillus iheyensis HTE831, RegPrecise 3

Biological process: Amino acid metabolism
Effector: Leu-tRNA
Regulator family: RF00230
Regulog: T-box(Leu) - Bacillales
Regulator type: RNA regulatory element
Size: 3 genes in 2 operons
Method: comparative genomics reconstruction; positions are relative to the first gene's start codon

Regulated operons:
Operon yuaI-OB1272
  Element: TATAGGCAATGAAGA... at -254 (score 125.1)
  yuaI (OB1271): Acetyltransferase, GNAT family
  OB1272: Predicted acetyltransferase
Operon leuS
  Element: ATTAACGACTATGAT... at -303 (score 125.8)
  leuS (OB2307): Leucyl-tRNA synthetase (EC 6.1.1.4)
